NDEL1 (nudE neurodevelopment protein 1 like 1)
Homo sapiens, PhosphoSitePlus regulatory sites

Protein type: Microtubule-binding; Protease
UniProt: Q9GZM8

Modified sites with a known effect (6):
- S198 phosphorylation: TRKSAPSsPTLDCEK | domain NUDE_C | function: molecular association, regulation; intracellular localization | protein binding: PAFAH1B1 (induced); DYNC1I1 (induced) | PMID 12556484; 37086789
- T219 phosphorylation: ASLSLPAtPVGKGTE | domain NUDE_C | function: molecular association, regulation; intracellular localization | protein binding: PAFAH1B1 (induced); DYNC1I1 (induced) | PMID 12556484; 37086789
- S231 phosphorylation: GTENTFPsPKAIPNG | domain NUDE_C | function: molecular association, regulation; intracellular localization | protein binding: PAFAH1B1 (induced); DYNC1I1 (induced) | PMID 12556484; 37086789
- S242 phosphorylation: IPNGFGTsPLTPSAR | domain NUDE_C | function: molecular association, regulation; intracellular localization | protein binding: PAFAH1B1 (induced); DYNC1I1 (induced) | PMID 12556484; 37086789
- T245 phosphorylation: GFGTSPLtPSARISA | domain NUDE_C | function: molecular association, regulation; intracellular localization | protein binding: PAFAH1B1 (induced) | PMID 12556484
- S285 phosphorylation: KDQASRKsYISGNVN | function: intracellular localization | process: cell cycle regulation; cytoskeletal reorganization | note: regulates MAD1 localization | PMID 36350697
